MNXR118872: reaction in the MetaNetX namespace

Reaction: carbonyl sulfide + H2O = carbonothioic O,O-acid
Mass and charge balanced.
Compounds:
- carbonyl sulfide (MNXM2984; chebi:16573), COS, charge 0, SMILES O=C=S
- H2O (WATER; mnx:WATER), H2O, charge 0, SMILES [H]O[H]
- carbonothioic O,O-acid (MNXM736411; chebi:36958), CH2O2S, charge 0, SMILES [H]OC(=S)O[H]

The same reaction in each source database:
- MetaCyc RXN-14721: carbonyl sulfide + H2O <=> monothiocarbonate + H+
- ModelSEED rxn40760: H2O + Carbonyl sulfide = H+ + monothiocarbonate
